NPs exposure on autophagy and autophagic flux
Neurotoxic Effects of Nanoplastics: Current Evidence and Mechanistic Insights. Fuxin Wan, et al. Toxics. 2026 May;14(5). PMC13211223, F4

Effects of NPs exposure on autophagy and autophagic flux. (Left): NPs entry leads to the accumulation of reactive oxygen species (ROS), which in turn upregulates autophagy-related proteins, including LC3-I/II, Beclin-1, ATG5, ATG12, and ATG16L1, thereby activating autophagy; (Right): PS-NPs bind to TSC2, disrupting the TSC1/2 complex and consequently activating mTORC1. This suppresses the nuclear translocation of TFEB, leading to impaired autophagy–lysosome pathway (ALP) activity and blocked autophagic flux. Image created with BioRender.com. Wan, F. (https://BioRender.com/by15qsx) is licensed under CC BY 4.0

Automatic matches of the figure's words to Homo sapiens gene names (unchecked): NPS, ATG5, ATG12, ATG16L1, ULK1, TSC2, TFEB
